Regulated operon: yvcRS
Organism: Bacillus subtilis 168
Source: DBTBS 4.1

Genes
Genes Synonyms Direction Genome position Function COG ID
yvcR
- 3565496..3566275 COG1136V
yvcS
- 3563581..3565521

 

Operon evidence: Northern blot analysis
Reference: Mascher T, et al. (2003)
Comments: An antibiotics, bacitracin, induces yvcRS operon in the wild type strain.

Promoters

Binding factor Regulation Location Absolute position Binding seq.(cis-element) Experimental evidence
YvcP Positive ND ND ND Mascher T, et al. (2003): DP,HB

Terminator

Terminator sequence Absolute position Position from stop codon Free energy [kcal/mol] Downstream of
TATGTAATATGAAATCCGGTCTGTTATCAGACCGGATTTTTGATTTATTGA
              >>>>>>>>>    <<<<<<<<<
3563552..3563573
8..29
-17.2
yvcS
